Pathway figure: Transcriptome Approach Reveals the Response Mechanism of Heimia myrtifolia (Lythraceae, Myrtales) to Drought Stress
Paper: Transcriptome Approach Reveals the Response Mechanism of Heimia myrtifolia (Lythraceae, Myrtales) to Drought Stress. Lin Lin, et al. Front Plant Sci. 2022;13:877913. PMC9305661, F5

Caption: Differential regulation of plant hormone signal transduction pathway in drought treatments. The heatmaps show log2FPKM values of the differentially expressed genes (DEGs). (A) Abscisic acid signal transduction pathway. (B) Auxin signal transduction pathway.
